Bard1 (MGI:MGI:1328361)
Organism: Mus musculus
Type: Gene Ontology causal activity model

Annotated activities:
- Bard1 has RNA binding; input Xist [sequence orthology: PMID 12419249]
Other statements:
- Bard1 (located in nucleus) [direct assay: PMID 11555636]